Reaction: zeta-carotene,hydrogen-donor:oxygen oxidoreductase
KEGG reaction R04798

## Equation
all-trans-zeta-Carotene + Reduced acceptor + Oxygen <=> all-trans-Neurosporene + 2 H2O + Acceptor

## Compounds
* H2O (C00001, H2O)
* Oxygen (C00007, O2)
* Acceptor (C00028)
* Reduced acceptor (C00030)
* all-trans-zeta-Carotene (C05430, C40H60)
* all-trans-Neurosporene (C05431, C40H58)

## Substrate-product pairs
* all-trans-zeta-Carotene / all-trans-Neurosporene (RC01214)

## Pathways
* Carotenoid biosynthesis (map00906)
* Metabolic pathways (map01100)
* Biosynthesis of secondary metabolites (map01110)

## Modules
* Lycopene biosynthesis, geranylgeranyl-PP => lycopene (M00097)

## Enzymes
* 1.14.99.31 Transferred to (EC 1.3.5.6)
* all-trans-zeta-carotene desaturase (EC 1.3.99.26)
* phytoene desaturase (neurosporene-forming) (EC 1.3.99.28)
* phytoene desaturase (3,4-didehydrolycopene-forming) (EC 1.3.99.30)
* phytoene desaturase (lycopene-forming) (EC 1.3.99.31)

## Orthologs
* zeta-carotene desaturase (ZDS, crtQ, K00514): Arabidopsis ZDS
* phytoene desaturase (crtI, K10027)
* phytoene desaturase (3,4-didehydrolycopene-forming) (AL1, K15745)

## Comment
* zeta-carotene desaturas(CrtI,Al-1,CrtQ/Zds)

## Cross-references
* RHEA: 30614
